SM2a
KEGG glycan G10284
Also called: (Gal)1 (GalNAc)1 (Glc)1 (S)1 (Cer)1

Properties:
Mass: 607.5 (Cer)
Composition: (Gal)1 (GalNAc)1 (Glc)1 (S)1 (Cer)1

References:
Ideo H et al. Galectin-4 binds to sulfated glycosphingolipids and carcinoembryonic antigen in patches on the cell surface of human colon adenocarcinoma cells. J Biol Chem 280:4730-7 (2005) PMID:15546874
